Target: ATF5
Organism: Homo sapiens
Identifier: Q9Y2D1
Protein name: Cyclic AMP-dependent transcription factor ATF-5

Regulation collected from pathway and interaction resources:
1. TRIB3 (Tribbles homolog 3) acts on ATF5 [HINT, Lit-BM-17, PhosphoPoint, SPIKE; PMID 12743605, 18276110, 17145710]
2. TOMM20+TOMM22+TOMM40+TOMM5+TOMM6+TOMM7+TOMM70 complex inhibits ATF5 [SIGNOR; PMID 31387448]
3. CREB1 (Cyclic AMP-responsive element-binding protein 1) induces transcription of ATF5 [TFactS; PMID 14973073]
4. DDIT3 (DNA damage-inducible transcript 3 protein) represses transcription of ATF5 [TRRUST, DoRothEA confidence D; PMID 16164412]
5. DDIT3 (DDIT3 upstream open reading frame protein) represses transcription of ATF5 [TRRUST, DoRothEA confidence D; PMID 16164412]
6. EBF1 (Transcription factor COE1) induces transcription of ATF5 [ExTRI, TRRUST, DoRothEA confidence D; PMID 20423929]
7. NPM1 (Nucleophosmin) represses transcription of ATF5 [TRRUST; PMID 22528486]
8. Small molecules without a cited paper, each acts on ATF5: 126941, 30323, 5865, 5978, 6253 [CancerDrugsDB]
9. Binding partners, no direction known: CCND3 [HINT, HPRD; PMID 15358120]; CDC34 [BioGRID, HPRD, Lit-BM-17; PMID 10373550, 18458088]; CEBPG [HINT, HPRD, HuRI, IntAct; PMID 1371974, 20102225, 20211142, 23661758, 32296183]; DISC1 [HPRD, Lit-BM-17, SPIKE; PMID 12812986, 17145710]; EP300 [HINT, Lit-BM-17; PMID 21791614, 21988832]

Intercellular roles and location: intracellular